Regulated operon: topA
Species: Bacillus subtilis 168
Database: DBTBS 4.1

Genes
Genes Synonyms Direction Genome position Function COG ID
topA topI + 1683661..1685736 COG0550L

Operon evidence: Genome analysis
Reference: Genbank AJ000975

Promoters

No Data

Terminator

Terminator sequence Absolute position Position from stop codon Free energy [kcal/mol] Downstream of
GTAGCGGTGAGCAGGGTCTTGCTCACCTTCTTTGTGTGTTAA
     >>>>>>>>>    <<<<<<<<<
1685738..1685759
2..23
-15.8
topA
